Relations of Homo sapiens EEF1A1P1 in Comparative Toxicogenomics Database, through Pathway Commons

EEF1A1P1 is affected by sodium arsenite [PMID 34032870].